Pathway figure: Curcumin treats endometriosis in mice by the HIF signaling pathway
Paper: Curcumin treats endometriosis in mice by the HIF signaling pathway. Jie Ding, et al. Am J Transl Res. 2022;14(4):2184-2198. PMC9091111, F4
Automatic matches of the figure's words to Homo sapiens gene names (unchecked): ALOX15, MMP9, NOS2, PTGES, TLR4, PTGS1, GSK3B, ALOX5, STAT3, EGFR, JUN, HPGDS, TNFRSF10B, PLAU, NFE2L2, CASP3, AURKB, DNMT1, RPS6KB1, NOTCH1, HMOX2, CDH1, AURKA, PPARA, IL6, CYP1A2, IL1B, MMP13, PTGS2, ERBB2, BCL2L1, CYP1A1, AKT1, HDAC2, LIPC, ABCG2, VEGFA, EGF, FOS, FOXO1, PPARG, MCL1, HMOX1, CDKN1A, MTOR, PCNA, CCNE1, CCND1, MMP1, TP53, CASP9, MMP2, CTNNB1, NFKB1, HIF1A, RARB, TRPV1, TOP2A, SHBG
Automatic matches of the figure's words to Mus musculus gene names (unchecked): Alox15, Mmp9, Nos2, Ptges, Tlr4, Ptgs1, Gsk3b, Alox5, Stat3, Egfr, Jun, Hpgds, Tnfrsf10b, Plau, Nfe2l2, Casp3, Aurkb, Dnmt1, Rps6kb1, Notch1, Hmox2, Cdh1, Aurka, Ppara, Il6, Cyp1a2, Il1b, Mmp13, Ptgs2, Erbb2, Bcl2l1, Cyp1a1, Akt1, Hdac2, Lipc, Abcg2, Vegfa, Egf, Fos, Foxo1, Pparg, Mcl1, Hmox1, Cdkn1a, Mtor, Pcna, Ccne1, Ccnd1, Casp9, Mmp2, Ctnnb1, Nfkb1, Hif1a, Rarb, Trpv1, Top2a, Shbg

Caption: Curcumin-target-disease network.
